SMAD5: innate immunity interactions
Curated in InnateDB. Organism: Homo sapiens.

SMAD3 interacts with SMAD5 (physical association). tandem affinity purification, keratinocyte, keratinocyte cell line, PMID 18729074; affinity chromatography technology, PMID 18729074
SMAD5 interacts with SMAD2 (physical association). tandem affinity purification, keratinocyte, keratinocyte cell line, PMID 18729074; affinity chromatography technology, PMID 18729074